# Denticleless protein homolog (gene DTL, UniProt Q9NZJ0, HMDBP14567); also called DDB1- and CUL4-associated factor 2, Lethal(2) denticleless protein homolog, Retinoic acid-regulated nuclear matrix-associated protein

Organism: Homo sapiens
Specific function: Substrate-specific adapter of a DCX (DDB1-CUL4-X-box) E3 ubiquitin-protein ligase complex required for cell cycle control, DNA damage response and translesion DNA synthesis. The DCX(DTL) complex, also named CRL4(CDT2) complex, mediates the polyubiquitination and subsequent degradation of CDT1, CDKN1A/p21(CIP1), FBH1, KMT5A and SDE2 (PubMed:16861906, PubMed:16949367, PubMed:16964240, PubMed:17085480, PubMed:18703516, PubMed:18794347, PubMed:18794348, PubMed:19332548, PubMed:20129063, PubMed:23478441, PubMed:23478445, PubMed:23677613, PubMed:27906959). CDT1 degradation in response to DNA damage is necessary to ensure proper cell cycle regulation of DNA replication (PubMed:16861906, PubMed:16949367, PubMed:17085480). CDKN1A/p21(CIP1) degradation during S phase or following UV irradiation is essential to control replication licensing (PubMed:18794348, PubMed:19332548). KMT5A degradation is also important for a proper regulation of mechanisms such as TGF-beta signaling, cell cycle progression, DNA repair and cell migration (PubMed:23478445). Most substrates require their interaction with PCNA for their polyubiquitination: substrates interact with PCNA via their PIP-box, and those containing the 'K+4' motif in the PIP box, recruit the DCX(DTL) complex, leading to their degradation. In undamaged proliferating cells, the DCX(DTL) complex also promotes the 'Lys-164' monoubiquitination of PCNA, thereby being involved in PCNA-dependent translesion DNA synthesis (PubMed:20129063, PubMed:23478441, PubMed:23478445, PubMed:23677613). The DDB1-CUL4A-DTL E3 ligase complex regulates the circadian clock function by mediating the ubiquitination and degradation of CRY1 (PubMed:26431207).
Domains: WD40 (PF00400)

## Associated metabolites
TGF-beta

## Pathways
protein ubiquitination

## Gene Ontology
Biological process: DNA replication; post-translational protein modification; response to DNA damage stimulus; response to UV; translesion synthesis; positive regulation of protein catabolic process; regulation of cell cycle; DNA damage response, detection of DNA damage; protein polyubiquitination; ubiquitin-dependent protein catabolic process; protein monoubiquitination; rhythmic process; signal transduction involved in G2 DNA damage checkpoint; positive regulation of G2/M transition of mitotic cell cycle
Cellular component: cytosol; nucleus; nucleolus; nucleoplasm; chromosome; nuclear membrane; centrosome; Cul4-RING E3 ubiquitin ligase complex; Cul4A-RING E3 ubiquitin ligase complex; Cul4B-RING E3 ubiquitin ligase complex

## References
PMID 14702039, PMID 15489334, PMID 16710414, PMID 18669648, PMID 19690332, PMID 19413330, PMID 20068231, PMID 16949367, PMID 16964240, PMID 17041588, PMID 22814378, PMID 23186163, PMID 21269460, PMID 21406692, PMID 22223895, PMID 23478445, PMID 17085480, PMID 23892434, PMID 23478441, PMID 11278750, PMID 16861906, PMID 17106265, PMID 18794347, PMID 18794348, PMID 18703516, PMID 19332548, PMID 20129063, PMID 23213251, PMID 23677613, PMID 26431207, PMID 27906959